Target: ICE1
Organism: Homo sapiens
Identifier: Q9Y2F5
Protein name: Little elongation complex subunit 1

Regulation collected from pathway and interaction resources:
1. AR (Androgen receptor) regulates transcription of ICE1 [HTRIdb; PMID 20610535]

Intercellular roles and location: intracellular